A compound

## Properties
- Formula: C16H16O5
- Exact mass: 288.0998
- Mol weight: 288.29

## Classification
- Dietary phytochemicals [br08012.html] > Flavonoids

The compound described above: 5'-Methoxy-O-desmethylangolensin
KEGG compound C22581

## Cross-references
- PubChem: 497619940
